Reaction class: C1a-C1b:*-O1a:C1z-C1z; C1x-C1y:*-O1a:C1x+C1z-C1x+C1z; C2a-C1b:*-O1a:C2y-C1z; C2y-C1z:*-O1a:C1x+C1y+C2a-C1x+C1y+C1b
KEGG reaction class RC01989 (atom-type changes at the reaction centre, the different atoms and the matched atoms)

## Substrate-product pairs
  Aphidicolin / Aphidicol-16-ene

## Reactions
  Aphidicol-16-ene <=> Aphidicolin (R06317)
